Organism: Sinapis alba (White mustard) (Brassica hirta)

Sub-pathway: pyruvate from D-glyceraldehyde 3-phosphate
Step 1 of 5: Glyceraldehyde-3-phosphate dehydrogenase, cytosolic, gene GAPC, UniProt P04796, EC 1.2.1.12
  D-glyceraldehyde 3-phosphate + phosphate + NAD(+) = (2R)-3-phospho-glyceroyl phosphate + NADH + H(+) [RHEA:10300]
  Location: Cytoplasm
  Function: Key enzyme in glycolysis that catalyzes the first step of the pathway by converting D-glyceraldehyde 3-phosphate (G3P) into 3-phospho-D-glyceroyl phosphate. Essential for the maintenance of cellular ATP levels and carbohydrate metabolism (By similarity).

Pathway: glycolysis (carbohydrate degradation) in Sinapis alba (White mustard) (Brassica hirta).
